# Senegin III
KEGG compound C17760

## Properties
* Formula: C75H112O35
* Exact mass: 1572.6984
* Mol weight: 1573.67

## Classification
* Phytochemical compounds > Terpenoids > Triterpenoids (C30) > Dammarenes

## Cross-references
* PubChem: 163311808
* KNApSAcK: C00050303
